Published model iRS1597: Metabolism of xenobiotics by cytochrome P450
Organism: Arabidopsis thaliana
19 reactions and 17 genes.
The model file names no subsystems; reactions are grouped by the subsystem or pathway that their identifiers have in BiGG, VMH, KEGG or MetaCyc, so a group may be only a fragment of its pathway.

reaction | equation | compartment | EC | gene rule | PMID
R07105_c: Trichloroethanol:NAD+ oxidoreductase | NADH + H+ + Chloral hydrate => H2O + NAD+ + Trichloroethanol | cytoplasm | - | AT1G22430 or AT1G22440 or AT5G42250 or HOT5 | -
R07002_c: (1R)-hydroxy-(2R)-glutathionyl-1,2-dihydronaphthalene | Glutathione + (1R,2S)-Naphthalene 1,2-oxide => (1R)-Hydroxy-(2R)-glutathionyl-1,2-dihydronaphthalene | cytoplasm | - | GSTF7 or GSTF5 or GSTF4 or AT1G65820 or GSTF3 or GSTU6 or GSTU4 or GSTU2 or GSTU1 or GSTF9 or GSTF8 or GSTF11 or GSTU27 | -
R07003_c: (1R)-glutathionyl-(2R)-hydroxy-1,2-dihydronaphthalene | Glutathione + (1S,2R)-Naphthalene 1,2-oxide => (1R)-Glutathionyl-(2R)-hydroxy-1,2-dihydronaphthalene | cytoplasm | - | GSTF7 or GSTF5 or GSTF4 or AT1G65820 or GSTF3 or GSTU6 or GSTU4 or GSTU2 or GSTU1 or GSTF9 or GSTF8 or GSTF11 or GSTU27 | -
R07004_c: (1S)-hydroxy-(2S)-glutathionyl-1,2-dihydronaphthalene | Glutathione + (1S,2R)-Naphthalene 1,2-oxide => (1S)-Hydroxy-(2S)-glutathionyl-1,2-dihydronaphthalene | cytoplasm | - | GSTF7 or GSTF5 or GSTF4 or AT1G65820 or GSTF3 or GSTU6 or GSTU4 or GSTU2 or GSTU1 or GSTF9 or GSTF8 or GSTF11 or GSTU27 | -
R07023_c: 1-nitro-7-hydroxy-8-glutathionyl-7,8-dihydronaphthalene | Glutathione + 1-Nitronaphthalene-7,8-oxide => 1-Nitro-7-hydroxy-8-glutathionyl-7,8-dihydronaphthalene | cytoplasm | - | GSTF7 or GSTF5 or GSTF4 or AT1G65820 or GSTF3 or GSTU6 or GSTU4 or GSTU2 or GSTU1 or GSTF9 or GSTF8 or GSTF11 or GSTU27 | -
R07024_c: 1-nitro-7-glutathionyl-8-hydroxy-7,8-dihydronaphthalene | Glutathione + 1-Nitronaphthalene-7,8-oxide => 1-Nitro-7-glutathionyl-8-hydroxy-7,8-dihydronaphthalene | cytoplasm | - | GSTF7 or GSTF5 or GSTF4 or AT1G65820 or GSTF3 or GSTU6 or GSTU4 or GSTU2 or GSTU1 or GSTF9 or GSTF8 or GSTF11 or GSTU27 | -
R07025_c: 1-nitro-5-hydroxy-6-glutathionyl-5,6-dihydronaphthalene | Glutathione + 1-Nitronaphthalene-5,6-oxide => 1-Nitro-5-hydroxy-6-glutathionyl-5,6-dihydronaphthalene | cytoplasm | - | GSTF7 or GSTF5 or GSTF4 or AT1G65820 or GSTF3 or GSTU6 or GSTU4 or GSTU2 or GSTU1 or GSTF9 or GSTF8 or GSTF11 or GSTU27 | -
R07026_c: 1-nitro-5-glutathionyl-6-hydroxy-5,6-dihydronaphthalene | Glutathione + 1-Nitronaphthalene-5,6-oxide => 1-Nitro-5-glutathionyl-6-hydroxy-5,6-dihydronaphthalene | cytoplasm | - | GSTF7 or GSTF5 or GSTF4 or AT1G65820 or GSTF3 or GSTU6 or GSTU4 or GSTU2 or GSTU1 or GSTF9 or GSTF8 or GSTF11 or GSTU27 | -
R07069_c: 3,4-dihydro-3-hydroxy-4-S-glutathionyl bromobenzene | Glutathione + Bromobenzene-3,4-oxide => 3,4-Dihydro-3-hydroxy-4-S-glutathionyl bromobenzene | cytoplasm | - | GSTF7 or GSTF5 or GSTF4 or AT1G65820 or GSTF3 or GSTU6 or GSTU4 or GSTU2 or GSTU1 or GSTF9 or GSTF8 or GSTF11 or GSTU27 | -
R07070_c: 2,3-dihydro-2-S-glutathionyl-3-hydroxy bromobenzene | Glutathione + Bromobenzene-2,3-oxide => 2,3-Dihydro-2-S-glutathionyl-3-hydroxy bromobenzene | cytoplasm | - | GSTF7 or GSTF5 or GSTF4 or AT1G65820 or GSTF3 or GSTU6 or GSTU4 or GSTU2 or GSTU1 or GSTF9 or GSTF8 or GSTF11 or GSTU27 | -
R07083_c: 4,5-dihydro-4-hydroxy-5-S-glutathionyl-benzo[a]pyrene | Glutathione + Benzo[a]pyrene-4,5-oxide => 4,5-Dihydro-4-hydroxy-5-S-glutathionyl-benzo[a]pyrene | cytoplasm | - | GSTF7 or GSTF5 or GSTF4 or AT1G65820 or GSTF3 or GSTU6 or GSTU4 or GSTU2 or GSTU1 or GSTF9 or GSTF8 or GSTF11 or GSTU27 | -
R07084_c: 7,8-dihydro-7-hydroxy-8-S-glutathionyl-benzo[a]pyrene hydrolase | Glutathione + Benzo[a]pyrene-7,8-diol => H2O + 7,8-Dihydro-7-hydroxy-8-S-glutathionyl-benzo[a]pyrene | cytoplasm | - | GSTF7 or GSTF5 or GSTF4 or AT1G65820 or GSTF3 or GSTU6 or GSTU4 or GSTU2 or GSTU1 or GSTF9 or GSTF8 or GSTF11 or GSTU27 | -
R07091_c: S-(2,2-dichloro-1-hydroxy)ethyl-glutathione | Glutathione + 2,2-Dichloroacetaldehyde => S-(2,2-Dichloro-1-hydroxy)ethyl glutathione | cytoplasm | - | GSTF7 or GSTF5 or GSTF4 or AT1G65820 or GSTF3 or GSTU6 or GSTU4 or GSTU2 or GSTU1 or GSTF9 or GSTF8 or GSTF11 or GSTU27 | -
R07092_c: 1,1-dichloroethylene-epoxide:glutathione | Glutathione + 1,1-Dichloroethylene epoxide => H+ + Hydrochloric acid + 2-(S-Glutathionyl)acetyl chloride | cytoplasm | - | GSTF7 or GSTF5 or GSTF4 or AT1G65820 or GSTF3 or GSTU6 or GSTU4 or GSTU2 or GSTU1 or GSTF9 or GSTF8 or GSTF11 or GSTU27 | -
R07094_c: 2-(S-glutathionyl)acetyl-chloride:glutathione | H+ + Hydrochloric acid + 2-(S-Glutathionyl)acetyl glutathione => Glutathione + 2-(S-Glutathionyl)acetyl chloride | cytoplasm | - | GSTF7 or GSTF5 or GSTF4 or AT1G65820 or GSTF3 or GSTU6 or GSTU4 or GSTU2 or GSTU1 or GSTF9 or GSTF8 or GSTF11 or GSTU27 | -
R07093_c: chloroacetyl-chloride:glutathione S-chloroacetyltransferase | Glutathione + Chloroacetyl chloride => H+ + Hydrochloric acid + S-(2-Chloroacetyl)glutathione | cytoplasm | - | GSTF7 or GSTF5 or GSTF4 or AT1G65820 or GSTF3 or GSTU6 or GSTU4 or GSTU2 or GSTU1 or GSTF9 or GSTF8 or GSTF11 or GSTU27 | -
R07100_c: trichloroethene:glutathione S-(1,2-dichlorovinyl)transferase | Glutathione + Trichloroethene => H+ + Hydrochloric acid + S-(1,2-Dichlorovinyl)glutathione | cytoplasm | - | GSTF7 or GSTF5 or GSTF4 or AT1G65820 or GSTF3 or GSTU6 or GSTU4 or GSTU2 or GSTU1 or GSTF9 or GSTF8 or GSTF11 or GSTU27 | -
R07113_c: 1,2-dibromoethane:glutathione ethylenetransferase | Glutathione + 1,2-Dibromoethane => H+ + 2 Hydrobromic acid + Glutathione episulfonium ion | cytoplasm | - | GSTF7 or GSTF5 or GSTF4 or AT1G65820 or GSTF3 or GSTU6 or GSTU4 or GSTU2 or GSTU1 or GSTF9 or GSTF8 or GSTF11 or GSTU27 | -
R07116_c: 2-bromoacetaldehyde:glutathione S-(formylmethyl)transferase | Glutathione + 2-Bromoacetaldehyde => H+ + Hydrobromic acid + S-(Formylmethyl)glutathione | cytoplasm | - | GSTF7 or GSTF5 or GSTF4 or AT1G65820 or GSTF3 or GSTU6 or GSTU4 or GSTU2 or GSTU1 or GSTF9 or GSTF8 or GSTF11 or GSTU27 | -

Genes: GSTF7, GSTF5, GSTF4, AT1G65820, GSTF3, GSTU6, GSTU4, GSTU2, GSTU1, GSTF9, GSTF8, GSTF11, GSTU27, AT1G22430, AT1G22440, AT5G42250, HOT5